Text mining of the figure suggests these Homo sapiens genes: NOD2, NLRP3, TRAF3, IRF3
Text mining of the figure suggests these Mus musculus genes: Nod2, ba, Nlrp3, Traf3, Irf3

Caption: NOD1 and NOD2 signaling pathway. Gamma-glutamyl diaminopimelic acid (iE-DAP) and muramyl dipeptide (MDP) activate the nucleotide-binding oligomerization domains 1/2 (NOD1) and (NOD2), respectively. Activation of NODs leads to the recruitment of receptor-interacting serine/threonine kinase (RIP2). In the next step, activated RIP2 can lead to ubiquitination of the essential modulator of NF-κB (NEMO) and activation of the IKK (IκB kinase) complex. The activated IKK complex phosphorylates the inhibitor of kappaB (IκBα). The activated IKK complex phosphorylates the kappaB inhibitor (IκBα), leading to the release of NF-κB, which, after translocation to the cell nucleus, binds to kappaB (κB) elements, thereby activating pro-inflammatory cytokines. NOD1 and NOD2 also activate mitogen-activated protein kinases (MAPKs), such as p38, c-Jun N-terminal kinase (JNK), and extracellular signal-regulated kinase (ERK). NOD1 and NOD2 also interact with the NLRP3 inflammasome, which leads to caspase-1 activation and IL-18 and IL-1β production. Activation of NOD1 and NOD2 results in the formation of a TBK1 and the inhibitor of the nuclear factor kappaB kinase (IKKε) complex, which leads to the expression of type I IFNs. As well, through the interaction of NOD2 with mitochondrial antiviral signaling protein MAVS, the expression of IFN I genes occurs.
Paper: NOD1, NOD2, and NLRC5 Receptors in Antiviral and Antimycobacterial Immunity. Magdalena Godkowicz, et al. Vaccines (Basel). 2022 Sep;10(9):1487. PMC9503463, F1
Pathway figure: NOD1, NOD2, and NLRC5 Receptors in Antiviral and Antimycobacterial Immunity
